CD8A+CD8B
Organism: Homo sapiens
Identifier: complex of P01732_P10966

Regulation collected from pathway and interaction resources:
1. LCK (Tyrosine-protein kinase Lck) acts on CD8A+CD8B [CellChatDB, CellPhoneDB, Cellinker; PMID 25427562]

Intercellular roles and location: adhesion, cell adhesion, cell surface, ecm, ligand, plasma membrane, plasma membrane transmembrane, receptor, secreted, transmembrane